Organism: Homo sapiens
Modification: phosphorylation

Substrates and sites (the sources may list a subunit or partner of the modifying enzyme):
- MAP3K1: Ser67 [SIGNOR; PMID 12228228, 8649450]

Enzyme: KRAS
Protein name: GTPase KRas